# The Acid Resistance Membrane Protein (HdeD) Family (TC 9.B.36)

Transporter Classification Database family. Class 9: Incompletely Characterized Transport Systems; subclass 9.B: Putative transport proteins. 60 transport systems.

9.B.36.1.1  The acid resistance 6 TMS HdeD protein of 190 aas. The yhiD and hdeD gene products participate in an acid resistance mechanism exhibited only at high cell densities (Mates et al. 2007). H-NS directly controls expression of the hedD gene (Krin et al. 2010). Both small RNAs, CyaR and RprA, interact with the 5'-UTR of hdeD mRNA, and binding to the RBS of hdeD, interfers with translational initiation. Lalaouna et al. 2018 identified an A/U-rich motif on hdeD, which is bound by the RNA chaperone Hfq. The results indicate that binding of this motif by Hfq is required for CyaR-induced degradation of hdeD mRNA, and two molecules of RprA must bind the 5'-UTR of hdeD to block translation initiation. While both CyaR and RprA sRNAs bind to the same motif on the hdeD mRNA, RprA solely acts at the translational level, leaving the target RNA intact (Lalaouna et al. 2018). Scavenger receptor CD36 mediates innate immune responses against infectious and non-infectious diseases (Banesh and Trivedi 2020).
Example: HdeD of E. coli (P0AET5) [Bacteria]
Protein: hdeD (P0AET5) - Protein HdeD - Escherichia coli (strain K12) - 6 TMS - Cell inner membrane / Multi-pass membrane protein
PMIDs: 8244952, 8041620, 9278503, 16738553, 8455549, 15919996

9.B.36.1.2  Uncharacterized protein of 226 aas and 6 TM
Example: Uncharacterized protein of Streptomyces coelicolor [Actinobacteria]
Protein: Q9AK72 - Putative integral membrane protein - Streptomyces coelicolor (strain ATCC BAA-471 / A3(2) / M145) - 6 TMS

9.B.36.1.3  PF03729 (DUF308) family protein
Example: DUF308 family member of Bifidobacterium longum [Actinobacteria]
Protein: Q8G3M7 - Putative uncharacterized protein - Bifidobacterium longum (strain NCC 2705) - 7 TMS

9.B.36.1.4  HdeD family acid-resistance protein of 183 aas and 6 TMSs.
Example: HdeD protein of Chitinophaga sp. MD30
Protein: WP_095837247.1 - HdeD family acid-resistance protein - Chitinophaga sp. MD30 - 6 TMS

9.B.36.1.5  Uncharacterized protein of 160 aas and 6 TMSs.
Example: UP of Methanobrevibacter arboriphilus
Protein: WP_042701951.1 - hypothetical protein - Methanobrevibacter arboriphilus - 6 TMS

9.B.36.1.6  Uncharacterized protein of 235 aas and 8 TMSs.
Example: UP of Lokiarchaeum sp. GC14_75
Protein: KKK40324.1 - hypothetical protein Lokiarch_52180 - Lokiarchaeum sp. GC14_75 - 8 TMS

9.B.36.1.7  Uncharacterized protein
Example: Uncharacterized protein of Methanosarcina mazei [Archaea]
Protein: Q8PS47 - Conserved protein - Methanosarcina mazei (strain ATCC BAA-159 / DSM 3647 / Goe1 / Go1 / JCM 11833 / OCM 88) - 6 TMS

9.B.36.2.1  DR3 protein of 233 aas and 6 TMSs; involved in growth regulation and appoptosis (Zhang et al. 2009).
Example: DR3 of Synthrichia (Tortula) ruralis [Plants]
Protein: Q8GUV2 - DR3 - Tortula ruralis (Star moss) - 5 TMS

9.B.36.2.2  RD3 homologue of 174 aas
Example: RD3 of Selaginella moellendorffii [Plants (moss)]
Protein: D8RKD1 - Putative uncharacterized protein - Selaginella moellendorffii (Spikemoss) - 6 TMS

9.B.36.3.1  Uncharacterized protein
Example: Uncharacterized protein of Parchlamydia acanthamoebae [Chlamydiae]
Protein: F8L0C0 - Putative uncharacterized protein - Parachlamydia acanthamoebae (strain UV7) - 6 TMS

9.B.36.3.2  HdeD family acid-resistance protein of 187 aas and 6 TMSs.
Example: HdeD protein of Martelella mediterranea
Protein: WP_106301734.1 - HdeD family acid-resistance protein - Martelella mediterranea - 6 TMS

9.B.36.4.1  Uncharacterized protein of 189 aas and 6 TMSs.
Example: UP of Crenarchaeota group-6 archaeon AD8-1 (sediment metagenome)
Protein: KON33726.1 - hypothetical protein AC479_03485 - miscellaneous Crenarchaeota group-6 archaeon AD8-1 - 6 TMS

9.B.36.4.2  UP of 194 aas and 6 TMSs.
Example: UP of Crenarchaeota group-1 archaeon SG8-32-1
Protein: KON30852 - KON30852.1 hypothetical protein AC477_04600 - miscellaneous Crenarchaeota group-1 archaeon SG8-32-1 - 6 TMS

9.B.36.4.3  Uncharacterized protein of 223 aas and 6 TMSs.
Example: UP of Candidatus Lokiarchaeota archaeon (marine sediment metagenome)
Protein: TES94468.1 - hypothetical protein E3J90_12420 - Candidatus Lokiarchaeota archaeon - 6 TMS

9.B.36.4.4  Uncharacterized protein of 207 aas and 6 TMSs
Example: UP of Candidatus Heimdallarchaeota archaeon (marine sediment metagenome)
Protein: RLI65586.1 - hypothetical protein DRO63_06615 - Candidatus Heimdallarchaeota archaeon - 6 TMS

9.B.36.4.5  Uncharacterized protein of 166 aas and 6 TMSs
Example: UP of Candidatus Bathyarchaeota archaeon (sediment metagenome)
Protein: OGD54761.1 - hypothetical protein A3K80_01025 - Candidatus Bathyarchaeota archaeon RBG_13_38_9 - 6 TMS

9.B.36.4.6  Uncharacterized protein of 189 aas and 6 TMSs
Example: UP of Candidatus Methanoplasma termitum
Protein: AIZ56698.1 - hypothetical protein Mpt1_c08200 - Candidatus Methanoplasma termitum - 6 TMS

9.B.36.4.7  Uncharacterized protein of 182 aas and 6 TMSs.
Example: UP of Methanomassiliicoccales archaeon (marine sediment metagenome)
Protein: TET90073.1 - hypothetical protein E3J35_07570 - Methanomassiliicoccales archaeon - 6 TMS

9.B.36.5.1  Uncharacterized protein of 249 aas and 6 TMSs.
Example: UP of Actinopolyspora mortivallis
Protein: WP_019854331.1 - hypothetical protein - Actinopolyspora mortivallis - 6 TMS

9.B.36.5.2  Uncharacterized protein of 229 aas and 6 TMSs.
Example: UP of Nonomuraea fuscirosea
Protein: PRX63759.1 - hypothetical protein B0I32_110211 - Nonomuraea fuscirosea - 6 TMS

9.B.36.5.3  Uncharacterized protein of 226 aas and 6 TMSs
Example: UP of Nocardia brasiliensis
Protein: WP_014986463.1 - Length: - Nocardia brasiliensis

9.B.36.6.1  Uncharacterized DUF4386 protein of 249 aas and 6 TMSs in a 3 + 3 TMS arrangement
Example: DUF4386 protein of Bauldia litoralis
Protein: WP_090874666.1 - DUF4386 domain-containing protein - Bauldia litoralis - 6 TMS

9.B.36.6.2  Uncharacterized DUF4368 domain protein of 232 aas and 6 TMSs
Example: DUF4368 protein of Paenibacillus durus (Paenibacillus azotofixans)
Protein: WP_042204940.1 - DUF4386 domain-containing protein - Paenibacillus durus - 6 TMS

9.B.36.6.3  Uncharacteerized DUF4368 domain protein of 240 aas and 6 TMSs.
Example: UP of Permianibacter aggregans
Protein: WP_133590000.1 - DUF4386 domain-containing protein - Permianibacter aggregans - 6 TMS

9.B.36.6.4  Uncharacterized protein of 244 aas and 6 TMSs
Example: UP of Chloroflexi bacterium UTCFX4 (bioreactor sludge metagenome)
Protein: OQY92927.1 - hypothetical protein B6D41_07940 - Chloroflexi bacterium UTCFX4 - 6 TMS

9.B.36.7.1  Uncharacterized protein of 249 aas and 6 TMSs
Example: UP of Candidatus Bathyarchaeota archaeon (soil metagenome)
Protein: TMI39327.1 - hypothetical protein E6H23_09130 - Candidatus Bathyarchaeota archaeon - 6 TMS

9.B.36.7.2  Uncharacterized protein of 245 aas and 6 TMSs.
Example: UP of Modestobacter multiseptatus
Protein: WP_141947155.1 - hypothetical protein - Modestobacter multiseptatus - 6 TMS

9.B.36.8.1  Uncharacterized protein of 222 aas and 6 TMSs
Example: UP of Colwellia psychrerythraea
Protein: WP_033084564.1 - DUF4386 family protein - Colwellia psychrerythraea - 6 TMS

9.B.36.8.2  Uncharacterized DUF4368 domain protein of 230 aas and 6 TMSs.
Example: DUF4368 protein of Halococcus saccharolyticus
Protein: WP_006076503.1 - DUF4386 family protein - Halococcus saccharolyticus - 6 TMS

9.B.36.8.3  Uncharacterized protein having 6 TMSs in a loose 3 TMS + tight 3 TMS arrangement with a DUF4386 domain.
Example: UP of Candidatus Syntrophoarchaeum caldarius
Protein: OFV68302 - OFV68302.1 conserved hypothetical protein, membrane - Candidatus Syntrophoarchaeum caldarius - 6 TMS

9.B.36.8.4  Uncharacterized protein of 211 aas and 6 TMSs
Example: UP of Terrabacteria group bacterium ANGP1 (soil metagenome)
Protein: TMJ03654.1 - DUF4386 family protein - Terrabacteria group bacterium ANGP1 - 6 TMS

9.B.36.8.5  Uncharacterized protein of 205 aas and 6 TMSs
Example: UP of Candidatus Roizmanbacteria bacterium
Protein: OGK19415.1 - hypothetical protein A2866_01760 - Candidatus Roizmanbacteria bacterium RIFCSPHIGHO2_01_FULL_39_8 - 6 TMS

9.B.36.8.6  DUF4386 domain-containing protein of 240 aas and 6 TMSs with the first 3 TMSs separated from each other more than the last 3 TMSs.
Example: DUF4386 protein of Actinomadura fibrosa
Protein: WP_131757333.1 - DUF4386 domain-containing protein - Actinomadura fibrosa - 6 TMS

9.B.36.9.1  Uncharacterized protein of 236 aas and 6 TMSs.
Example: UP of Thaumarchaeota archaeon (soil metagenome)
Protein: TLY13656.1 - hypothetical protein E6K86_09725 - Thaumarchaeota archaeon - 6 TMS

9.B.36.9.2  DUF4368 domain protein of 235 aas and 6 TMSs
Example: DUF4368 protein of Leptospira sarikeiensis
Protein: WP_135649616.1 - DUF4386 domain-containing protein - Leptospira sarikeiensis - 6 TMS

9.B.36.9.3  DUF4386 domain-containing protein of 247 aas and 6 TMSs.
Example: DUF4368 domain protein of Trichormus variabilis
Protein: WP_011320673.1 - DUF4386 domain-containing protein - Trichormus variabilis - 6 TMS

9.B.36.10.1  Uncharacterized protein of 227 aas and 6 TMSs
Example: UP of Candidatus Aminicenantes bacterium RBG_16_66_30 (subsurface metagenome)
Protein: OGD12707.1 - hypothetical protein A2W20_01435 - Candidatus Aminicenantes bacterium RBG_16_66_30 - 6 TMS

9.B.36.10.2  Uncharacterized protein of 210 aas and 6 TMSs
Example: UP of Marinilabiliales bacterium (bioreactor metagenome)
Protein: PLX02483.1 - hypothetical protein C0595_10595 - Marinilabiliales bacterium - 6 TMS

9.B.36.11.1  Uncharacterized protein of 2009 aas and 6 TMSs.
Example: UP of Sphingobacteriales bacterium
Protein: OJW00906.1 - hypothetical protein BGO52_05505 - Sphingobacteriales bacterium 44-61 - 6 TMS

9.B.36.11.2  Uncharacteerized protein of 212 aas and 6 TMSs
Example: UP of Brevundimonas sp. Root1279
Protein: WP_056451182.1 - hypothetical protein - Brevundimonas sp. Root1279 - 6 TMS

9.B.36.11.3  Uncharacterized protein of 217 aas and 6 TMSs
Example: UP of Gemmatimonas phototrophica
Protein: WP_026848286.1 - hypothetical protein - Gemmatimonas phototrophica - 6 TMS

9.B.36.12.1  Uncharacterized protein of 227 aas and 6 TMSs.
Example: UP of Geodermatophilus pulveris
Protein: WP_089305207 - WP_089305207.1 hypothetical protein - Geodermatophilus pulveris - 6 TMS

9.B.36.12.2  Uncharacterized protein of 196 aas and 6 TMSs in a 3 + 3 TMS arrangement.
Example: UP of Cryptosporangium sp.
Protein: WP_142702341.1 - hypothetical protein - Cryptosporangium sp. A-T 5661 - 6 TMS

9.B.36.12.3  Uncharacterized protein of 192 aas and 6 TMSs
Example: UP of Paenibacillus hemerocallicola
Protein: WP_139607598.1 - hypothetical protein - Paenibacillus hemerocallicola - 6 TMS

9.B.36.12.4  Uncharacterized protein of 230 aas and 6 TMSs
Example: UP of Rhodococcus maanshanensis
Protein: WP_072752955.1 - hypothetical protein - Rhodococcus maanshanensis - 6 TMS

9.B.36.12.5  Uncharacterized protein of 219 aas and 6 TMSs.
Example: UP of Arthrobacter globiformis
Protein: WP_111902893.1 - hypothetical protein - Arthrobacter globiformis - 5 TMS

9.B.36.12.6  Uncharacterized protein of 237 aas and 6 or 7 TMSs.
Example: UP of Pseudomonas fluvialis
Protein: WP_093984400 - WP_093984400.1 MFS transporter - Pseudomonas fluvialis - 6 TMS

9.B.36.12.7  Uncharacterized protein of 208 aas and 6 TMSs.
Example: UP of Streptomyces aidingensis
Protein: WP_093840703.1 - hypothetical protein - Streptomyces aidingensis - 6 TMS

9.B.36.12.8  Uncharacterized protein of 211 aas and 6 TMSs
Example: UP of Ktedonobacter racemifer
Protein: WP_007916771.1 - hypothetical protein - Ktedonobacter racemifer - 5 TMS

9.B.36.12.9  Uncharacterized protein of 200 aas and 6 TMSs
Example: UP of Ahrensia sp.
Protein: WP_009464283.1 - hypothetical protein - Ahrensia sp. R2A130 - 6 TMS

9.B.36.13.1  Uncharacterized protein of 477 aas and 12 TMSs in a 6 + 6 TMS, or 3 + 3 + 3 + 3 TMS arrangement. Also shows some similarity with an MFS protein (TC# 2.A.1.2.41).
Example: UP of Sinomonas sp.
Protein: WP_138419261.1 - DUF4386 family protein - Sinomonas sp. NEAU-HV1 - 12 TMS

9.B.36.13.2  Uncharacterized protein of 6 TMSs
Example: UP of Kribbella jejuensis
Protein: WP_141852027.1 - hypothetical protein - Kribbella jejuensis - 6 TMS

9.B.36.13.3  Uncharacterized protein of 457 aas and 12 TMSs in a 3 + 3 + 3 + 3 TMS arrangement.
Example: UP of Streptomyces sp.
Protein: PZH07928.1 - hypothetical protein C1I97_17090 - Streptomyces sp. NTH33 - 11 TMS

9.B.36.13.4  Uncharacterized protein of 463 aas and 12 TMSs in a 3 + 3 + 3 + 3 TMS arrangement.
Example: UP of Asanoa ferruginea
Protein: WP_116073436.1 - hypothetical protein - Asanoa ferruginea - 12 TMS

9.B.36.13.5  Uncharacterized protein of 240 aas and 6 TMSs.
Example: UP of Actinopolymorpha singaporensis
Protein: WP_092650773.1 - hypothetical protein - Actinopolymorpha singaporensis - 6 TMS

9.B.36.14.1  Uncharacterized protein of 251 aas and 6 TMSs in a 1 + 2 + 3 TMS arrangement.
Example: UP of Rhodopseudomonas palustris (Rhodopseudomonas rutila)
Protein: WP_157043245.1 - hypothetical protein - Rhodopseudomonas palustris - 6 TMS

9.B.36.14.2  Uncharacterized protein of 242 aas and 6 TMSs.
Example: UP of Aspergillus parasiticus
Protein: KAB8204040.1 - hypothetical protein BDV34DRAFT_214159 - Aspergillus parasiticus - 6 TMS

9.B.36.14.3  Uncharacterized protein of 242 aas and 6 TMSs in a 1 + 2 + 3 TMS arrangement.
Example: UP of Mycolicibacterium rhodesiae
Protein: EHB58765.1 - hypothetical protein MycrhDRAFT_1201 - Mycolicibacterium rhodesiae JS60 - 6 TMS

9.B.36.14.4  Uncharacterized protein of 225 aas and 6 TMSs in a 1 + 2 + 3 TMS arrangement.
Example: UP of Mycobacterium conspicuum
Protein: ORV46158.1 - hypothetical protein AWC00_04275 - Mycobacterium conspicuum - 6 TMS

9.B.36.14.5  Uncharacterized protein of 434 aas and 11 TMSs, where the last 5 TMSs (domain 2) are homologous to members of the COX family (e.g., 3.D.4.10.1; e-21) and the first 6 TMSs (domain 1) are homologous to 9.B.36.14.1; E-19 and other members of the HdeD family). The C-terminal 5 TMSs occur in a 1 + 2 + 2 TMS arrangement.
Example: UP of Novosphingobium lentum
Protein: WP_068073146.1 - hypothetical protein - Novosphingobium lentum - 11 TMS